Signaling by NOTCH1

Organism: Homo sapiens
Source: Reactome R-HSA-1980143; GO: Notch signaling pathway (GO:0007219)

NOTCH1 functions as both a transmembrane receptor presented on the cell surface and as a transcriptional regulator in the nucleus.
NOTCH1 receptor presented on the plasma membrane is activated by a membrane bound ligand expressed in trans on the surface of a neighboring cell. In trans, ligand binding triggers proteolytic cleavage of NOTCH1 and results in release of the NOTCH1 intracellular domain, NICD1, into the cytosol.
NICD1 translocates to the nucleus where it associates with RBPJ (also known as CSL or CBF) and mastermind-like (MAML) proteins (MAML1, MAML2 or MAML3; possibly also MAMLD1) to form NOTCH1 coactivator complex. NOTCH1 coactivator complex activates transcription of genes that possess RBPJ binding sites in their promoters.
References, PMID: 18374649, 10964718, 10882063, 9244301, 10713164, 7566092, 9819428, 9315665, 11461910, 19726682, 18043734, 10206645, 18237417, 17003037, 8649374, 15546612, 19567869, 12391150, 15965470, 11740940, 18077452, 11006133, 10879540, 12354787, 18628966, 9694793, 12050117, 9462510, 16284625, 16530044, 14567914, 18094723, 15824097, 11044625, 16256737, 20972443, 17114293, 8001118, 18296446, 20418862, 17028573, 8313469, 8687460, 9620803, 11585921, 9590294, 11226752, 12530964, 14980219, 19524514, 15652348, 15107403, 15574878

Part of: Signaling by NOTCH
Sub-pathways:
- Activated NOTCH1 Transmits Signal to the Nucleus
- NOTCH1 Intracellular Domain Regulates Transcription

Members (sub-pathways included) (74): ADAM10, ADAM17, APH1A, APH1B, ARRB1, ARRB2, CCNC, CDK8, CNTN1, CREBBP, CUL1, DLK1, DLL1, DLL4, DNER, DTX1, DTX2, DTX4, EP300, FBXW7, HDAC1, HDAC10, HDAC11, HDAC2, HDAC3, HDAC4, HDAC5, HDAC6, HDAC7, HDAC8, HDAC9, HES1, HES5, HEY1, HEY2, HEYL, HIF1A, ITCH, JAG1, JAG2, KAT2A, KAT2B, MAML1, MAML2, MAML3, MAMLD1, MIB1, MIB2, MYC, NBEA, NCOR1, NCOR2, NCSTN, NEURL1, NEURL1B, NOTCH1, NUMB, PSEN1, PSEN2, PSENEN, RBPJ, RBX1, RPS27A, SKP1, SNW1, TBL1X, TBL1XR1, TLE1, TLE2, TLE3, TLE4, UBA52, UBB, UBC